RHEA:54300: N-acetylgalactosamine 4-sulfate 6-O-sulfotransferase

Enzyme classification: EC 2.8.2.33, N-acetylgalactosamine 4-sulfate 6-O-sulfotransferase
Equation: chondroitin 4'-sulfate + n 3'-phosphoadenylyl sulfate = chondroitin 4',6'-bissulfate + n adenosine 3',5'-bisphosphate + n H(+)
Participants:
- chondroitin 4'-sulfate: POLYMER:9829; formula H2O(C14H19NO14S)n, charge (0)(-2)n; polymer of CHEBI:58422
- n x 3'-phosphoadenylyl sulfate [3'-phosphonato-5'-adenylyl sulfate(4−)]: CHEBI:58339; formula C10H11N5O13P2S, charge -4; SMILES Nc1ncnc2c1ncn2[C@@H]1O[C@H](COP(=O)([O-])OS(=O)(=O)[O-])[C@@H](OP(=O)([O-])[O-])[C@H]1O
- chondroitin 4',6'-bissulfate: POLYMER:13849; formula H2O(C14H18NO17S2)n, charge (0)(-3)n; polymer of CHEBI:138112
- n x adenosine 3',5'-bisphosphate [adenosine 3',5'-bismonophosphate(4−)]: CHEBI:58343; formula C10H11N5O10P2, charge -4; SMILES Nc1ncnc2c1ncn2[C@@H]1O[C@H](COP(=O)([O-])[O-])[C@@H](OP(=O)([O-])[O-])[C@H]1O
- n x H(+) [hydron]: CHEBI:15378; formula H, charge 1; SMILES [H+]
Status: approved, chemically balanced.
Gene Ontology function: GO:0050659 N-acetylgalactosamine 4-sulfate 6-O-sulfotransferase activity
Cross-references: MetaCyc RXN-7954; KEGG R10869

Enzymes curated in Swiss-Prot (4 proteins, 4 organisms):
- Homo sapiens (Human): CHST15, Carbohydrate sulfotransferase 15 (Q7LFX5; experimental; PMID:12874280)
- Mus musculus (Mouse): Chst15, Carbohydrate sulfotransferase 15 (Q91XQ5)
- Nototodarus sloanii (Wellington flying squid) (Ommastrephes sloanei): GALNAC4S6ST, Carbohydrate sulfotransferase 15 (Q8WTN9)
- Rattus norvegicus (Rat): Chst15, Carbohydrate sulfotransferase 15 (Q8CHI9)

Literature: PMID:11572857, PMID:10871629
